Data on one enzyme class from the literature (BRENDA)
Reaction: (2E,6E)-farnesyl diphosphate = cis-muurola-3,5-diene + diphosphate

Natural substrates and products:
- (2E,6E)-farnesyl diphosphate -> cis-muurola-3,5-diene + diphosphate (product: main products cis-muurola-3,5-diene at 45% and cis-muurola-4(14),5-diene at 43%, minor products gamma-cadinene at 7% and alpha-cadinene at 5%); Mentha x piperita [Prosser 2006]
- (2E,6E)-farnesyl diphosphate -> cis-muurola-4(14),5-diene + diphosphate (product: main products cis-muurola-3,5-diene at 45% and cis-muurola-4(14),5-diene at 43%, minor products gamma-cadinene at 7% and alpha-cadinene at 5%); Mentha x piperita [Prosser 2006]

KM:
- 0.0019 mM for (2E,6E)-farnesyl diphosphate (pH 7.2, 27°C); Mentha x piperita [Prosser 2006]

kcat:
- 0.18 s-1 for (2E,6E)-farnesyl diphosphate (pH 7.2, 27°C); Mentha x piperita [Prosser 2006]

Cloning:
- expression in Escherichia coli; Mentha x piperita [Prosser 2006]

Enzyme: EC 4.2.3.67: cis-muuroladiene synthase.
Class: Lyases > Carbon-oxygen lyases > Acting on phosphates
Synonyms: MxpSS1
MetaCyc pathways: cis-calamenene related sesquiterpenoids biosynthesis
Protein:
- Q5W283; Mentha x piperita [Prosser 2006]
Names used:
- MxpSS1; Mentha x piperita [Prosser 2006]

References:
[Prosser 2006] Prosser, I.M.; Adams, R.J.; Beale, M.H.; Hawkins, N.D.; Phillips, A.L.; Pickett, J.A.; Field, L.M. Cloning and functional characterisation of a cis-muuroladiene synthase from black peppermint (Mentha x piperita) and direct evidence for a chemotype unable to synthesise farnesene (2006), Phytochemistry, 67, 1564-1571.